D-(-)-Anaferine
KEGG compound C11358
Also called: (-)-Anaferine

[Properties]
Formula: C13H24N2O
Exact mass: 224.1889
Mol weight: 224.34

[Classification]
Phytochemical compounds > Alkaloids > Alkaloids derived from lysine > Piperidine alkaloids

[Cross-references]
CAS: 19519-55-2
PubChem: 13533
KNApSAcK: C00002016
NIKKAJI: J82.872F
